# D-myo-Inositol 3,4-bisphosphate
KEGG compound C04063
Also called: 1D-myo-Inositol 3,4-bisphosphate; Inositol 3,4-bisphosphate

Properties
  Formula: C6H14O12P2
  Exact mass: 339.9961
  Mol weight: 340.12

Reactions
  1D-myo-Inositol 1,3,4-trisphosphate + H2O <=> D-myo-Inositol 3,4-bisphosphate + Orthophosphate (R03427, EC 3.1.3.57)
  D-myo-Inositol 3,4-bisphosphate + H2O <=> 1D-myo-Inositol 3-phosphate + Orthophosphate (R04372, EC 3.1.3.66)

Pathways
  Inositol phosphate metabolism (map00562)
  Metabolic pathways (map01100)
  Phosphatidylinositol signaling system (map04070)

Modules
  Inositol phosphate metabolism, Ins(1,3,4,5)P4 => Ins(1,3,4)P3 => myo-inositol (M00131)

Cross-references
  PubChem: 6760
  ChEBI: 28858
  J-GLOBAL: J709.339J
